One lipid class (a kind of Ganglioside GM1b), from SwissLipids.
SMILES: O[C@H]1[C@H]([C@H](O[C@H]([C@@H]1O)O[C@@H]2[C@H](O[C@@H](OC[C@@H]([C@@H](/C=C/CCCCCCCCCCCCCCC)O)NC(*)=O)[C@@H]([C@H]2O)O)CO)CO)O[C@H]3[C@@H]([C@H]([C@@H](O)[C@H](O3)CO)O[C@H]4[C@@H]([C@@H](O[C@]5(O[C@]([C@@H]([C@H](C5)O)NC(C)=O)([C@@H]([C@H](O)CO)O)[H])C([O-])=O)[C@H]([C@H](O4)CO)O)O)NC(C)=O

The entry described above is Ganglioside GM1b(d20:1(4E)).